Pathway figure: Nucleotide Metabolism
Paper: Nucleotide Metabolism. Navdeep S. Chandel. Cold Spring Harb Perspect Biol. 2021 Jul;13(7):a040592. PMC8247561, F9

Caption: Purine nucleotide cycle. Purine nucleotide pathway converts AMP into IMP via AMP deaminase (AMPD). Next, adenylosuccinate synthetase (ADSS) converts IMP into adenylosuccinate using aspartate and GTP as substrates. Subsequently, adenylosuccinate lyase (ADSL) converts IMP into fumarate and AMP. Fumarate enters the TCA cycle.
